N-acetylmethionine
Rattus norvegicus, Comparative Toxicogenomics Database, MeSH C006379

N-acetylmethionine results in decreased activity of protein:
- Glud1 (PMID 37871522)

Effects on cell and tissue processes:
- [[Selenium deficiency co-treated with T-2 Toxin] affects amino acid metabolic process] which results in increased abundance of N-acetylmethionine, in Heart (PMID 38796086)
- N-acetylmethionine affects ATP metabolic process, in Brain, Mitochondria (PMID 37871522)
- [N-acetylmethionine affects ATP metabolic process] which results in decreased abundance of Adenosine Triphosphate, in Brain, Mitochondria (PMID 37871522)
- N-acetylmethionine results in decreased cytochrome-c oxidase activity, in Brain, Mitochondria (PMID 37871522)
